Thop1 (MGI:MGI:1354165)
GO-CAM causal activity model. Organism: Mus musculus.

Annotated activities:
- Thop1 has metalloendopeptidase activity [PMID 10969067]
- Thop1 acts causally upstream of or within peptide metabolic process [PMID 10969067]
- Thop1 acts causally upstream of or within intracellular signal transduction [PMID 10969067]